Ortholog: C-C motif chemokine 21
KEGG ortholog K16062
Symbol: CCL21, SLC

[Pathways]
  Cytokine-cytokine receptor interaction (map04060)
  Viral protein interaction with cytokine and cytokine receptor (map04061)
  Chemokine signaling pathway (map04062)
  NF-kappa B signaling pathway (map04064)

[Functional classification]
  KEGG Orthology (KO) > Brite Hierarchies > Protein families: signaling and cellular processes > Cytokines and neuropeptides
  Cytokines and neuropeptides > Cytokines > Chemokines

[Genes in model organisms]
  Homo sapiens (human): CCL21
  Mus musculus (house mouse): 100041504, 100041593, Ccl21b, Ccl21e, Ccl21f, Gm1987, Ccl21d, Ccl21a, Ccl21c
  Rattus norvegicus (rat): Ccl21

[References]
  Nagira M et al. Molecular cloning of a novel human CC chemokine secondary lymphoid-tissue chemokine that is a potent chemoattractant for lymphocytes and mapped to chromosome 9p13. J Biol Chem 272:19518-24 (1997) PMID:9235955
